Organism: Homo sapiens
Source: HPMR, functional category of intercellular communication
Parent category: receptor

Members (4):
ROBO1, ROBO2, ROBO3, ROBO4

Category: roundabout